arylsulfatase B
KEGG ortholog K01135
Symbol: ARSB
EC: 3.1.6.12

[Reactions catalysed]
- G12336 + H2O <=> G13043 + Sulfate (R07823)

[Pathways]
- Glycosaminoglycan degradation (map00531)
- Metabolic pathways (map01100)
- Lysosome (map04142)

[Modules]
- Dermatan sulfate degradation (M00076)
- Chondroitin sulfate degradation (M00077)

[Diseases]
- Mucopolysaccharidosis type VI (H00131)
- Mucopolysaccharidosis (H00421)

[Functional classification]
- Enzymes > 3. Hydrolases > 3.1  Acting on ester bonds > 3.1.6  Sulfuric-ester hydrolases > 3.1.6.12  N-acetylgalactosamine-4-sulfatase

[Genes in model organisms]
- Homo sapiens (human): ARSB
- Mus musculus (house mouse): Arsb
- Drosophila melanogaster (fruit fly): CG7402, CG8646
- Rattus norvegicus (rat): Arsb
- Danio rerio (zebrafish): arsb

[Cross-references]
- GO: 0003943

[References]
- Peters C et al. Phylogenetic conservation of arylsulfatases. cDNA cloning and expression of human arylsulfatase B. J Biol Chem 265:3374-81 (1990) PMID:2303452
